Pathway figure: Schematic representation of the main conclusions of this paper
Paper: Upregulation of MetC Is Essential for d-Alanine-Independent Growth of an alr/dadX-Deficient Escherichia coli Strain  . Lishan Kang, et al. J Bacteriol. 2011 Mar;193(5):1098-1106. PMC3067588, FIG. 5
Text mining of the figure suggests these Homo sapiens genes: METTL2B

Caption: Schematic representation of the main conclusions of this paper. Methionine pathway showing the relationship between the Met repressor (MetJ) and MetJ responsive genes and the novel link to d-alanine and peptidoglycan synthesis via MetC. Stippled arrows indicate activator action, and solid lines indicate repressor action.
